Fatty acid biosynthesis in Schizosaccharomyces pombe (strain 972 / ATCC 24843) (Fission yeast)

Class: Lipid metabolism

Member: Very-long-chain 3-oxoacyl-CoA reductase, gene SPAC4G9.15, UniProt Q10245, EC 1.1.1.330
  a very-long-chain (3R)-3-hydroxyacyl-CoA + NADP(+) = a very-long-chain 3-oxoacyl-CoA + NADPH + H(+) [RHEA:48680]
  Location: Endoplasmic reticulum membrane; Single-pass membrane protein
  Evidence for the pathway: by similarity
Member: Putative acyl carrier protein, mitochondrial, gene SPAC4H3.09, UniProt Q10217
  Location: Mitochondrion
  Function: Carrier of the growing fatty acid chain in fatty acid biosynthesis (By similarity). May be involved in the synthesis of very-long-chain fatty acids.
Member: Probable very-long-chain (3R)-3-hydroxyacyl-CoA dehydratase, gene SPBC19C2.15c, UniProt O14346, EC 4.2.1.134
  a very-long-chain (3R)-3-hydroxyacyl-CoA = a very-long-chain (2E)-enoyl-CoA + H2O [RHEA:45812]
  Location: Endoplasmic reticulum membrane; Multi-pass membrane protein
  Function: Catalyzes the third of the four reactions of the long-chain fatty acids elongation cycle. This endoplasmic reticulum-bound enzymatic process, allows the addition of two carbons to the chain of long- and very long-chain fatty acids/VLCFAs per cycle. This enzyme catalyzes the dehydration of the 3-hydroxyacyl-CoA intermediate into trans-2,3-enoyl-CoA, within each cycle of fatty acid elongation. Thereby, it participates in the production of VLCFAs of different chain lengths that are involved in multiple biological processes as precursors of membrane lipids and lipid mediators.
  Evidence for the pathway: by similarity
Member: Putative 3-oxoacyl-[acyl-carrier-protein] synthase, mitochondrial, gene SPBC887.13c, UniProt O94297, EC 2.3.1.41
  a fatty acyl-[ACP] + malonyl-[ACP] + H(+) => a 3-oxoacyl-[ACP] + holo-[ACP] + CO2 [RHEA:22836]
  butanoyl-[ACP] + malonyl-[ACP] + H(+) => 3-oxohexanoyl-[ACP] + holo-[ACP] + CO2 [RHEA:41820]
  hexanoyl-[ACP] + malonyl-[ACP] + H(+) => 3-oxooctanoyl-[ACP] + holo-[ACP] + CO2 [RHEA:41836]
  octanoyl-[ACP] + malonyl-[ACP] + H(+) => 3-oxodecanoyl-[ACP] + holo-[ACP] + CO2 [RHEA:41852]
  decanoyl-[ACP] + malonyl-[ACP] + H(+) => 3-oxododecanoyl-[ACP] + holo-[ACP] + CO2 [RHEA:41868]
  dodecanoyl-[ACP] + malonyl-[ACP] + H(+) => 3-oxotetradecanoyl-[ACP] + holo-[ACP] + CO2 [RHEA:41884]
  tetradecanoyl-[ACP] + malonyl-[ACP] + H(+) => 3-oxohexadecanoyl-[ACP] + holo-[ACP] + CO2 [RHEA:41900]
  Location: Mitochondrion
  Function: May play a role in the biosynthesis of lipoic acid as well as longer chain fatty acids required for optimal mitochondrial function.
Member: Malonyl CoA-acyl carrier protein transacylase, mitochondrial, gene mct1, UniProt O13698, EC 2.3.1.39
  holo-[ACP] + malonyl-CoA = malonyl-[ACP] + CoA [RHEA:41792]
  Location: Mitochondrion
  Function: Involved in biosynthesis of fatty acids in mitochondria.
Member: 3-oxoacyl-[acyl-carrier-protein] reductase, gene oar2, UniProt O42866, EC 1.1.1.100
  a (3R)-hydroxyacyl-[ACP] + NADP(+) = a 3-oxoacyl-[ACP] + NADPH + H(+) [RHEA:17397]
  Location: Mitochondrion
  Function: Involved in biosynthesis of fatty acids in mitochondria.
